carveol
Rattus norvegicus, Comparative Toxicogenomics Database, MeSH C075856

Interactions in context:
- UGT2B15 protein results in increased metabolism of carveol (PMID 7574722)
